Equation: L-seryl-[Fas-activated protein] + ATP = O-phospho-L-seryl-[Fas-activated protein] + ADP + H(+)
Left side:
- L-seryl-[Fas-activated protein]: GENERIC:13713; reactive part L-serine residue (CHEBI:29999)
- ATP [ATP(4−)]: CHEBI:30616; formula C10H12N5O13P3, charge -4; SMILES Nc1ncnc2c1ncn2[C@@H]1O[C@H](COP(=O)([O-])OP(=O)([O-])OP(=O)([O-])[O-])[C@@H](O)[C@H]1O
Right side:
- O-phospho-L-seryl-[Fas-activated protein]: GENERIC:13714; reactive part O-phospho-L-serine residue (CHEBI:83421)
- ADP [ADP(3−)]: CHEBI:456216; formula C10H12N5O10P2, charge -3; SMILES Nc1ncnc2c1ncn2[C@@H]1O[C@H](COP(=O)([O-])OP(=O)([O-])[O-])[C@@H](O)[C@H]1O
- H(+) [hydron]: CHEBI:15378; formula H, charge 1; SMILES [H+]
Reaction SMILES (left to right): *N[C@@H](CO)C(*)=O.NC1=NC=NC2=C1N=CN2[C@@H]1O[C@H](COP(=O)([O-])OP(=O)([O-])OP(=O)([O-])[O-])[C@@H](O)[C@H]1O>>*N[C@@H](COP(=O)([O-])[O-])C(*)=O.NC1=NC=NC2=C1N=CN2[C@@H]1O[C@H](COP(=O)([O-])OP(=O)([O-])[O-])[C@@H](O)[C@H]1O.[H+]
Status: approved, chemically balanced.
Specific form of: L-seryl-[protein] + ATP = O-phospho-L-seryl-[protein] + ADP + H(+) (RHEA:17989)

Enzymes curated in Swiss-Prot (2 proteins, 2 organisms):
- Homo sapiens (Human): FASTK (Q14296; experimental; PMID:7544399)
- Mus musculus (Mouse): Fastk (Q9JIX9; by similarity)

Literature: PMID:7544399, PMID:15572676

Enzyme classification: EC 2.7.11.8, Fas-activated serine/threonine kinase
Gene Ontology function: GO:0106310 protein serine kinase activity
Cross-references: MetaCyc 2.7.11.8-RXN
Rhea entry RHEA:15881.
